Participants:
- 1-hexadecanoyl-2-(4Z,7Z,10Z,13Z,16Z,19Z-docosahexaenoyl)-sn-glycero-3-phosphocholine: CHEBI:74963; formula C46H80NO8P, charge 0; SMILES CC/C=C\C/C=C\C/C=C\C/C=C\C/C=C\C/C=C\CCC(=O)O[C@H](COC(=O)CCCCCCCCCCCCCCC)COP(=O)([O-])OCC[N+](C)(C)C
- N-(acetyl)-sphing-4-enine [N-acetylsphingosine]: CHEBI:46979; formula C20H39NO3, charge 0; SMILES CCCCCCCCCCCCC/C=C/[C@@H](O)[C@H](CO)NC(C)=O
- 1-(4Z,7Z,10Z,13Z,16Z,19Z-docosahexaenoyl)-N-(acetyl)-sphing-4-enine [1-O-[(4Z,7Z,10Z,13Z,16Z,19Z)-docosahexaenoyl]-N-acetylsphingosine]: CHEBI:76087; formula C42H69NO4, charge 0; SMILES CC/C=C\C/C=C\C/C=C\C/C=C\C/C=C\C/C=C\CCC(=O)OC[C@H](NC(C)=O)[C@H](O)/C=C/CCCCCCCCCCCCC
- 1-hexadecanoyl-sn-glycero-3-phosphocholine: CHEBI:72998; formula C24H50NO7P, charge 0; SMILES CCCCCCCCCCCCCCCC(=O)OC[C@@H](O)COP(=O)([O-])OCC[N+](C)(C)C
Reaction SMILES (left to right): CC/C=C\C/C=C\C/C=C\C/C=C\C/C=C\C/C=C\CCC(=O)O[C@H](COC(=O)CCCCCCCCCCCCCCC)COP(=O)([O-])OCC[N+](C)(C)C.CCCCCCCCCCCCC/C=C/[C@@H](O)[C@H](CO)NC(C)=O>>CC/C=C\C/C=C\C/C=C\C/C=C\C/C=C\C/C=C\CCC(=O)OC[C@H](NC(C)=O)[C@H](O)/C=C/CCCCCCCCCCCCC.CCCCCCCCCCCCCCCC(=O)OC[C@@H](O)COP(=O)([O-])OCC[N+](C)(C)C
Status: approved, chemically balanced.

Enzymes curated in Swiss-Prot (5 proteins, 5 organisms):
- Homo sapiens (Human): PLA2G15, Lysosomal phospholipase A and acyltransferase (Q8NCC3; physiological direction left-to-right; experimental; PMID:29724779)
- Mus musculus (Mouse): Pla2g15, Lysosomal phospholipase A and acyltransferase (Q8VEB4; physiological direction left-to-right; experimental; PMID:16837646)
- Bos taurus (Bovine): PLA2G15, Lysosomal phospholipase A and acyltransferase (Q8WMP9; physiological direction left-to-right; by similarity)
- Canis lupus familiaris (Dog) (Canis familiaris): PLA2G15, Lysosomal phospholipase A and acyltransferase (Q6XPZ3; physiological direction left-to-right; by similarity)
- Rattus norvegicus (Rat): Pla2g15, Lysosomal phospholipase A and acyltransferase (Q675A5; physiological direction left-to-right; by similarity)

Literature: PMID:16837646, PMID:29724779

These participants make up RHEA:38819: 1-hexadecanoyl-2-(4Z,7Z,10Z,13Z,16Z,19Z-docosahexaenoyl)-sn-glycero-3-phosphocholine + N-(acetyl)-sphing-4-enine = 1-(4Z,7Z,10Z,13Z,16Z,19Z-docosahexaenoyl)-N-(acetyl)-sphing-4-enine + 1-hexadecanoyl-sn-glycero-3-phosphocholine
Specific form of: N-(acetyl)-sphing-4-enine + a 1,2-diacyl-sn-glycero-3-phosphocholine = 1-O-acyl-N-(acetyl)-sphing-4-enine + a 1-acyl-sn-glycero-3-phosphocholine (RHEA:44508)
